HLA-E: pathway-derived functional interactions
Reactome functional interaction network. Organism: Homo sapiens.

HLA-E acts on [catalysis] BTK, GRAP2, GRB2, LAT, LCP2, PLCG1, PLCG2, SHC1, SOS1, VAV2, VAV3.
HLA-E inhibits (-) and is acted on by [catalysis, inhibition, same complex, shared input] SAR1B, SEC23A, SEC24A, SEC24B, SEC24C, SEC24D.
HLA-E is acted on by [catalysis, same complex, shared input] FYN, LCK, SEC13, SEC31A.
HLA-E is acted on by [expression control] ATF2, STAT1, STAT2.
HLA-E is functionally linked, without direction, to [same complex, same reaction, shared input] ATG14, BECN1, PIK3C3, PIK3R4.
HLA-E is functionally linked, without direction, to [same complex, shared input] B2M, CALR, CANX, CD247, CD3D, CD3E, CD3G, CD8A, CD8B, KLRC1, KLRD1, PDIA3, PIK3CA, PIK3CB, PIK3R1, PIK3R2, SYK, TAP1, TAP2, TAPBP, TRAC, TRAV19, TRAV29DV5, TRAV8-4, TRBC1, TRBV12-3, TRBV7-9, TYROBP.
HLA-E is functionally linked, without direction, to [same complex] KLRC2, LNPEP.
HLA-E is functionally linked, without direction, to [shared input] HLA-A, HLA-B, HLA-C, HLA-F, HLA-G, HLA-H, SNAP23, VAMP3, VAMP8.